Organism: Salmonella typhimurium (strain LT2 / SGSC1412 / ATCC 700720)

Sub-pathway: sulfite from sulfate
Step 1 of 3: Sulfate adenylyltransferase subunit 2, gene cysD (STM2935), UniProt P65672, EC 2.7.7.4
  sulfate + ATP + H(+) = adenosine 5'-phosphosulfate + diphosphate [RHEA:18133]
  Function: With CysN forms the ATP sulfurylase (ATPS) that catalyzes the adenylation of sulfate producing adenosine 5'-phosphosulfate (APS) and diphosphate, the first enzymatic step in sulfur assimilation pathway. APS synthesis involves the formation of a high-energy phosphoric-sulfuric acid anhydride bond driven by GTP hydrolysis by CysN coupled to ATP hydrolysis by CysD.
  Evidence for the pathway: by sequence model
Step 1 of 3: Sulfate adenylyltransferase subunit 1, gene cysN (STM2934), UniProt Q8ZMF5, EC 2.7.7.4
  sulfate + ATP + H(+) = adenosine 5'-phosphosulfate + diphosphate [RHEA:18133]
  Evidence for the pathway: by sequence model
Step 2 of 3: Adenylyl-sulfate kinase, gene cysC (STM2933), UniProt P63889, EC 2.7.1.25
  adenosine 5'-phosphosulfate + ATP = 3'-phosphoadenylyl sulfate + ADP + H(+) [RHEA:24152]
  Function: Catalyzes the synthesis of activated sulfate.
  Evidence for the pathway: by sequence model
Step 3 of 3: Phosphoadenosine 5'-phosphosulfate reductase, gene cysH (STM2946), UniProt P17853, EC 1.8.4.8
  [thioredoxin]-disulfide + sulfite + adenosine 3',5'-bisphosphate + 2 H(+) = [thioredoxin]-dithiol + 3'-phosphoadenylyl sulfate [RHEA:11724]
  Location: Cytoplasm
  Evidence for the pathway: by sequence model

Sub-pathway: hydrogen sulfide from sulfite (NADPH route)
Step 1 of 1: Sulfite reductase [NADPH] hemoprotein beta-component, gene cysI (STM2947), UniProt P17845, EC 1.8.1.2
  hydrogen sulfide + 3 NADP(+) + 3 H2O = sulfite + 3 NADPH + 4 H(+) [RHEA:13801]
  Cofactors: siroheme, [4Fe-4S] cluster
  Function: Component of the sulfite reductase complex that catalyzes the 6-electron reduction of sulfite to sulfide. This is one of several activities required for the biosynthesis of L-cysteine from sulfate.
Step 1 of 1: Sulfite reductase [NADPH] flavoprotein alpha-component, gene cysJ (STM2948), UniProt P38039, EC 1.8.1.2
  hydrogen sulfide + 3 NADP(+) + 3 H2O = sulfite + 3 NADPH + 4 H(+) [RHEA:13801]
  Cofactors: FAD, FMN
  Evidence for the pathway: by sequence model

Pathway: hydrogen sulfide biosynthesis (sulfur metabolism) in Salmonella typhimurium (strain LT2 / SGSC1412 / ATCC 700720).
